# Teashirt C2H2-type zinc-finger protein
Organism: Homo sapiens
Source: UniProt family, family

Members (3):
TSHZ1, TSHZ2, TSHZ3